Pathway: L-methionine biosynthesis via de novo pathway
Organism: Staphylococcus aureus (strain bovine RF122 / ET3-1)

Class: Amino-acid biosynthesis

Sub-pathway: L-methionine from L-homocysteine (MetE route)
Step 1 of 1: 5-methyltetrahydropteroyltriglutamate--homocysteine methyltransferase, gene metE (SAB0306c), UniProt Q2YVH7, EC 2.1.1.14
  5-methyltetrahydropteroyltri-L-glutamate + L-homocysteine = tetrahydropteroyltri-L-glutamate + L-methionine [RHEA:21196]
  Cofactors: Zn(2+)
  Function: Catalyzes the transfer of a methyl group from 5-methyltetrahydrofolate to homocysteine resulting in methionine formation.
  Evidence for the pathway: by sequence model
